Schematic graph of the proposed cardioprotective mechanism of H2 when rats were exposed to CIH
Hydrogen and Oxygen Mixture to Improve Cardiac Dysfunction and Myocardial Pathological Changes Induced by Intermittent Hypoxia in Rats. Ya-Shuo Zhao, et al. Oxid Med Cell Longev. 2019;2019:7415212. PMC6431505, F6

A schematic graph of the proposed cardioprotective mechanism of H2 when rats were exposed to CIH. H2 reduced the high level of ROS by elevating SOD and GSH activities and decreasing NOX 2 and the MDA content. H2 inhibited ER stress by downregulating GRP 78, CHOP, and caspase 12 proteins. H2 decreased CIH-induced apoptosis via three major ER stress response pathways: PERK-eIF2α-ATF4, IRE 1-XBP1, and ATF 6. H2 attenuated the JNK-MAPK pathway involved in apoptosis.

Automatic matches of the figure's words to Homo sapiens gene names (unchecked): ATF6, XBP1, GRP, ATF4, EIF2A
